IQCF2 (Homo sapiens): relations recorded in Comparative Toxicogenomics Database

IQCF2 is affected by Arsenic [PMID 25304211]; benzo[a]pyrene [PMID 27901495]; propanal [PMID 26079696].